LH regulates testosterone synthesis in LCs through multiple pathways
Luteinizing Hormone Regulates Testosterone Production, Leydig Cell Proliferation, Differentiation, and Circadian Rhythm During Spermatogenesis. Tian Lei, et al. Int J Mol Sci. 2025 Apr;26(8). PMC12027374, F3

LH regulates testosterone synthesis in LCs through multiple pathways. LH synthesized by the pituitary gland is transported to the testes via the bloodstream, where it binds to the G-protein-coupled receptor LHR on the surface of LCs. This activation leads to the stimulation of adenylate cyclase (AC) and Phospholipase C, resulting in the production of cAMP from ATP and the conversion of PIP2 to IP3 and DAG. cAMP activates PKA, which phosphorylates transcription factors such as CREB, leading to the expression of StAR protein or genes involved in testosterone synthesis. PKA can also directly contribute to the phosphorylation of StAR protein. Additionally, cAMP activates epidermal growth factor receptors (EGFRs) on the LC surface, initiating the MAPK signaling pathway through Ras, Raf, MEK, and ERK phosphorylation, further enhancing gene expression and StAR protein phosphorylation for increased transport capacity. DAG and IP3 activate PKC and IP3Rs on the endoplasmic reticulum, promoting calcium ion release. Calcium ions, in turn, activate CamK, inducing gene expression to facilitate testosterone synthesis. Transcription factor Foxo3 inhibits testosterone synthesis, but LH can suppress Foxo3 inhibition by activating Pi3K and downstream Akt. Excess testosterone promotes PDE-mediated cAMP degradation, activating AMPK to inhibit testosterone synthesis. Testosterone also inhibits its own synthesis by activating ROBO receptors to suppress Akt. These pathways cooperate to maintain dynamic equilibrium in testosterone synthesis. (The production of testosterone in LCs is shown in Figure 2.) Figure support was provided by Figdraw (www.figdraw.com)

Candidate Homo sapiens genes, from OCR of the figure and alias matching: EGFR, STAR, FOXO3
